MNXR169763: reaction in the MetaNetX namespace

Reaction: AH2 (MNXM1105763) + a quinone (MNXM740099) = A (MNXM35) + a quinol (MNXM56807)
Not balanced or not checked.
Compounds:
- AH2 (MNXM1105763; chebi:17499), H4*, charge 0, SMILES [H][*]([H])([H])[H]
- a quinone (MNXM740099; chebi:132124), C6O2*4, charge 0, SMILES [*]C1=C([*])C(=O)C([*])=C([*])C1=O
- A (MNXM35; chebi:13193), H4*, charge 0, SMILES [H][*]([H])([H])[H]
- a quinol (MNXM56807; chebi:24646), C6H2O2*4, charge 0, SMILES [*]C1=C([*])C(O)=C([*])C([*])=C1O

The same reaction in each source database:
- Rhea 51920: a quinone + AH2 = a quinol + A
